Everolimus
Rattus norvegicus, Comparative Toxicogenomics Database, MeSH D000068338

Everolimus results in increased lipidation of protein:
- Map1lc3a (PMID 37739323)

Everolimus results in decreased phosphorylation of protein:
- Mtor (PMID 37739323)

Everolimus results in increased expression of mRNA:
- Ptgs2 (PMID 15937522)

Everolimus results in increased expression of protein:
- Ptgs2 (PMID 15937522)

Interactions in context:
- Everolimus inhibits the reaction [Doxorubicin results in decreased phosphorylation of AKT1 protein] (PMID 37739323)
- MK 2206 inhibits the reaction [Everolimus inhibits the reaction [Doxorubicin results in decreased phosphorylation of AKT1 protein]] (PMID 37739323)
- Everolimus inhibits the reaction [Doxorubicin results in decreased phosphorylation of AKT2 protein] (PMID 37739323)
- MK 2206 inhibits the reaction [Everolimus inhibits the reaction [Doxorubicin results in decreased phosphorylation of AKT2 protein]] (PMID 37739323)
- Everolimus inhibits the reaction [Doxorubicin results in decreased phosphorylation of AKT3 protein] (PMID 37739323)
- MK 2206 inhibits the reaction [Everolimus inhibits the reaction [Doxorubicin results in decreased phosphorylation of AKT3 protein]] (PMID 37739323)
- Everolimus inhibits the reaction [Doxorubicin results in increased expression of BAX protein] (PMID 37739323)
- Everolimus inhibits the reaction [Doxorubicin results in decreased expression of BCL2 protein] (PMID 37739323)
- Everolimus inhibits the reaction [Doxorubicin results in increased expression of CYCS protein] (PMID 37739323)
- Everolimus inhibits the reaction [rhodioloside inhibits the reaction [[cobaltous chloride co-treated with NGF protein] results in decreased phosphorylation of MTOR protein]] (PMID 24989011)
- Everolimus inhibits the reaction [rhodioloside inhibits the reaction [[cobaltous chloride co-treated with NGF protein] results in decreased phosphorylation of RPS6KB1 protein]] (PMID 24989011)

Effects on cell and tissue processes:
- Everolimus inhibits the reaction [Doxorubicin results in increased negative regulation of mitochondrial membrane potential], in Embryo, Mammalian, Heart, Myocardium, Myoblasts, Cardiac (PMID 37739323)
- Everolimus inhibits the reaction [Doxorubicin results in increased positive regulation of apoptotic process], in Embryo, Mammalian, Heart, Myocardium, Myoblasts, Cardiac (PMID 37739323)
- Everolimus results in increased positive regulation of autophagosome assembly, in Embryo, Mammalian, Heart, Myocardium, Myoblasts, Cardiac (PMID 37739323)
- Everolimus results in increased positive regulation of autophagy, in Embryo, Mammalian, Heart, Myocardium, Myoblasts, Cardiac (PMID 37739323)
- Everolimus results in increased positive regulation of mitophagy, in Embryo, Mammalian, Heart, Myocardium, Myoblasts, Cardiac (PMID 37739323)
- Everolimus inhibits the reaction [Doxorubicin results in increased positive regulation of superoxide anion generation], in Embryo, Mammalian, Heart, Myocardium, Myoblasts, Cardiac (PMID 37739323)
- Everolimus inhibits the reaction [Cyclosporine results in increased response to oxidative stress], in Brain (PMID 15339861)
